Reaction: 16-Methoxytabersonine (MNXM1368847) + H2O (WATER) = (3R)-3-hydroxy-16-methoxy-2,3-dihydrotabersonine (MNXM1988)
Mass and charge balanced.

The same reaction in each source database:
- ModelSEED: H2O + 16-Methoxytabersonine = 16-Methoxy-2,3-dihydro-3-hydroxytabersonine

Names: R05856; RXN-8200.c

Source identifiers: ModelSEED rxn04087, ModelSEED rxn24681
MetaNetX MNXR195892
